cyanophycin metabolism

Source: MetaCyc pathway diagram

Identifier: PWY-7052

Processes:
1. cyanophycin primer + ATP + asp => phosphate + H+ + cyanophycin primer-L-aspartate + ADP
   catalysed by: CphA
2. arg + ATP + cyanophycin primer-L-aspartate => cyanophycin + ADP + phosphate
   catalysed by: CphA
3. cyanophycin + ATP + asp => [cyanophycin]-L-aspartate + ADP + phosphate
   catalysed by: tlr2170; CphA
4. arg + [cyanophycin]-L-aspartate + ATP => phosphate + ADP + cyanophycin
   catalysed by: tlr2170; CphA
5. H2O + cyanophycin => [L-Asp(4-L-Arg)] dipeptide
   catalysed by: CphB
